# N1x-N1y:*-N1b:C1x+C1y-C1x+C1y
KEGG reaction class RC01852 (atom-type changes at the reaction centre, the different atoms and the matched atoms)

## Substrate-product pairs
D-Proline / Linatine

## Reactions
D-Proline + L-Glutamine <=> Linatine (R02895)

## Pathways
D-Amino acid metabolism (rn00470)
